Organism: Enterobacter sp. (strain 638)

Member: o-succinylbenzoate synthase, gene menC (Ent638_2811), UniProt A4WCP6, EC 4.2.1.113
  (1R,6R)-6-hydroxy-2-succinyl-cyclohexa-2,4-diene-1-carboxylate = 2-succinylbenzoate + H2O [RHEA:10196]
  Cofactors: a divalent metal cation
  Evidence for the pathway: by sequence model
Member: 2-succinyl-5-enolpyruvyl-6-hydroxy-3-cyclohexene-1-carboxylate synthase, gene menD (Ent638_2814), UniProt A4WCP9, EC 2.2.1.9
  isochorismate + 2-oxoglutarate + H(+) = 5-enolpyruvoyl-6-hydroxy-2-succinyl-cyclohex-3-ene-1-carboxylate + CO2 [RHEA:25593]
  Cofactors: Mg(2+), Mn(2+), thiamine diphosphate
  Function: Catalyzes the thiamine diphosphate-dependent decarboxylation of 2-oxoglutarate and the subsequent addition of the resulting succinic semialdehyde-thiamine pyrophosphate anion to isochorismate to yield 2-succinyl-5-enolpyruvyl-6-hydroxy-3-cyclohexene-1-carboxylate (SEPHCHC).
  Evidence for the pathway: by sequence model
Member: 2-succinyl-6-hydroxy-2,4-cyclohexadiene-1-carboxylate synthase, gene menH (Ent638_2813), UniProt A4WCP8, EC 4.2.99.20
  5-enolpyruvoyl-6-hydroxy-2-succinyl-cyclohex-3-ene-1-carboxylate = (1R,6R)-6-hydroxy-2-succinyl-cyclohexa-2,4-diene-1-carboxylate + pyruvate [RHEA:25597]
  Function: Catalyzes a proton abstraction reaction that results in 2,5-elimination of pyruvate from 2-succinyl-5-enolpyruvyl-6-hydroxy-3-cyclohexene-1-carboxylate (SEPHCHC) and the formation of 2-succinyl-6-hydroxy-2,4-cyclohexadiene-1-carboxylate (SHCHC).
  Evidence for the pathway: by sequence model

Sub-pathway: menaquinol from 1,4-dihydroxy-2-naphthoate
Step 2 of 2: Ubiquinone/menaquinone biosynthesis C-methyltransferase UbiE, gene ubiE (Ent638_3960), UniProt A4WFY5, EC 2.1.1.163, 2.1.1.201
  a 2-demethylmenaquinol + S-adenosyl-L-methionine = a menaquinol + S-adenosyl-L-homocysteine + H(+) [RHEA:42640]
  a 2-methoxy-6-(all-trans-polyprenyl)benzene-1,4-diol + S-adenosyl-L-methionine = a 5-methoxy-2-methyl-3-(all-trans-polyprenyl)benzene-1,4-diol + S-adenosyl-L-homocysteine + H(+) [RHEA:28286]
  Evidence for the pathway: by sequence model

Pathway: menaquinone biosynthesis (quinol/quinone metabolism) in Enterobacter sp. (strain 638).
